Organism: Methylobacterium nodulans (strain LMG 21967 / CNCM I-2342 / ORS 2060)

Sub-pathway: (R)-lactate from methylglyoxal
Step 2 of 2: Hydroxyacylglutathione hydrolase, gene gloB (Mnod_0448), UniProt B8ICA2, EC 3.1.2.6
  an S-(2-hydroxyacyl)glutathione + H2O = a 2-hydroxy carboxylate + glutathione + H(+) [RHEA:21864]
  Cofactors: Zn(2+)
  Function: Thiolesterase that catalyzes the hydrolysis of S-D-lactoyl-glutathione to form glutathione and D-lactic acid.
  Evidence for the pathway: by sequence model

Pathway: methylglyoxal degradation (secondary metabolite metabolism) in Methylobacterium nodulans (strain LMG 21967 / CNCM I-2342 / ORS 2060).
